Curated chemical-gene interactions, Comparative Toxicogenomics Database
Organism: Rattus norvegicus

The compound results in increased phosphorylation of protein:
- H2ax (PMID 37527026)

The compound results in increased expression of protein:
- Mki67 (PMID 37527026)

Compound: benzidine (MeSH C029876)
